Category: Congenital dyserythropoietic anemia, type I
Organism: Homo sapiens
Source: DisGeNet, disease

Members (4):
- CDAN1, CDIN1, KLF1, SEC23B